ASPSCR1: innate immunity interactions
Curated in InnateDB. Organism: Homo sapiens.

- APP interacts with ASPSCR1 (physical association). protein array, PMID 21832049
- EZH2 interacts with ASPSCR1 (physical association). anti bait coimmunoprecipitation, epithelial cell, prostate gland, PMID 24457600; affinity chromatography technology, PMID 24457600